Organism: Homo sapiens
Assembly: Heterodimer

Components:
- ITGB3 (Integrin beta-3, UniProt P05106), 1 copy
- ITGA2B (Integrin alpha-IIb, UniProt P08514), 1 copy

Disease: Glanzmann thrombasthenia - a disease of platelet aggregation characterized by mucocutaneous bleeding of mild-to-moderate severity.
Reactome: R-HSA-114514, R-HSA-114513, R-HSA-432107, R-HSA-432105
PDB structures: 3fcs, 8gce, 1tye, 8t2v, 2vc2, 3nif, 3nig, 2vdk, 2vdn, 3nid, 3fcu, 2vdm, 2vdl, 4cak
EMDB maps: EMD-29932, EMD-2281, EMD-40989
ChEMBL targets: CHEMBL2093869
Evidence: physical interaction evidence used in manual assertion (ECO:0000353); intact:EBI-1040341
References: PMID 19693543, PMID 12297042

Complex: Integrin alphaIIb-beta3 complex
Complex Portal accession: CPX-1799
Also called: alpha2b-beta3 integrin complex; alpha-2b/beta-3 integrin complex; alpha-IIb/beta-3 integrin complex; integrin alpha2b-beta3 complex

Cell adhesion, bi-directional signaling receptor which functions as a link between the extra-cellular matrix and the cytoskeleton. Integrin alphaIIb-beta3 is the most abundant surface-expressed integrin (40,000-80,000 copies per platelet) with another pool located in internal membranes and which can be exposed after platelet activation. Receptor for von Willebrand factor, fibronectin, fibrinogen, plasminogen, prothrombin, thrombospondin and vitronectin. It recognizes the sequence R-G-D in a wide array of ligands or H-H-L-G-G-G-A-K-Q-A-G-D-V in the case of fibrinogen gamma chain. Following activation integrin alpha-IIb/beta-3 brings about platelet/platelet interaction through binding of soluble fibrinogen. This step leads to rapid platelet aggregation which physically plugs ruptured endothelial cell surface.

Properties: Heterodimer of an alpha and a beta subunit. The alpha subunit is composed of an heavy and a light chain linked by a disulfide bond. The ligand-binding site forms in a region at the intersection of the integrin alpha-chain beta-propeller and the betaI domain, with the alpha chain being central in determining ligand specificity.

Gene Ontology: transmembrane signaling receptor activity (GO:0004888); integrin-mediated signaling pathway (GO:0007229); cell-matrix adhesion (GO:0007160); alphaIIb-beta3 integrin complex (GO:0070442)